Pathway: L-arginine degradation via AST pathway
Organism: Salmonella agona (strain SL483)

Class: Amino-acid degradation

Sub-pathway: L-glutamate and succinate from L-arginine
Step 1 of 5: Arginine N-succinyltransferase, gene astA (SeAg_B1869), UniProt B5F845, EC 2.3.1.109
  succinyl-CoA + L-arginine = N(2)-succinyl-L-arginine + CoA + H(+) [RHEA:15185]
  Function: Catalyzes the transfer of succinyl-CoA to arginine to produce N(2)-succinylarginine.
  Evidence for the pathway: by sequence model
Step 2 of 5: N-succinylarginine dihydrolase, gene astB (SeAg_B1867), UniProt B5F7I9, EC 3.5.3.23
  N(2)-succinyl-L-arginine + 2 H2O + 2 H(+) = N(2)-succinyl-L-ornithine + 2 NH4(+) + CO2 [RHEA:19533]
  Evidence for the pathway: by sequence model
Step 3 of 5: Succinylornithine transaminase, gene astC (SeAg_B1871), UniProt B5F846, EC 2.6.1.81
  N(2)-succinyl-L-ornithine + 2-oxoglutarate = N-succinyl-L-glutamate 5-semialdehyde + L-glutamate [RHEA:16953]
  Cofactors: pyridoxal 5'-phosphate
  Evidence for the pathway: by sequence model
Step 4 of 5: N-succinylglutamate 5-semialdehyde dehydrogenase, gene astD (SeAg_B1868), UniProt B5F7J0, EC 1.2.1.71
  N-succinyl-L-glutamate 5-semialdehyde + NAD(+) + H2O = N-succinyl-L-glutamate + NADH + 2 H(+) [RHEA:10812]
  Evidence for the pathway: by sequence model
Step 5 of 5: Succinylglutamate desuccinylase, gene astE (SeAg_B1866), UniProt B5F7I8, EC 3.5.1.96
  N-succinyl-L-glutamate + H2O = L-glutamate + succinate [RHEA:15169]
  Cofactors: Zn(2+)
  Evidence for the pathway: by sequence model
